Reaction catalysed:
- 5,6alpha-epoxy-5alpha-cholestan-3beta-ol + H2O = 5alpha-cholestane-3beta,5,6beta-triol
- 5,6beta-epoxy-5beta-cholestan-3beta-ol + H2O = 5alpha-cholestane-3beta,5,6beta-triol
Rhea reactions: 5,6alpha-epoxy-5alpha-cholestan-3beta-ol + H2O = 5alpha-cholestane-3beta,5,6beta-triol (RHEA:11964); 5,6beta-epoxy-5beta-cholestan-3beta-ol + H2O = 5alpha-cholestane-3beta,5,6beta-triol (RHEA:15113)
Pathways recorded on its proteins:
- Steroid biosynthesis; cholesterol biosynthesis (4)

Swiss-Prot proteins (5 in 5 organisms):
- Cavia porcellus (Guinea pig): EBP (Q60490)
- Homo sapiens (Human): EBP (Q15125)
- Mus musculus (Mouse): Ebp (P70245)
- Mycobacterium tuberculosis (strain ATCC 25618 / H37Rv): ephG (O33283)
- Rattus norvegicus (Rat): Ebp (Q9JJ46)

This is EC 3.3.2.11, cholesterol-5,6-oxide hydrolase.
Other names: ChEH; cholesterol-epoxide hydrolase
Class: Hydrolases (EC 3.-.-.-) > Acting on ether bonds (EC 3.3.-.-) > Ether hydrolases (EC 3.3.2.-)
Comments:
- The activity has been attributed to the microsomal antiestrogen binding site, a complex formed by EC 5.3.3.5 and EC 1.3.1.21.
- Both 5,6alpha-epoxy-5alpha-cholestan-3beta-ol and 5,6beta-epoxy-5beta-cholestan-3beta-ol are substrates.
- The product is a competitive inhibitor of the reaction.
- In vertebrates, five epoxide-hydrolase enzymes have been identified to date: EC 3.3.2.6, EC 3.3.2.7, EC 3.3.2.9, EC 3.3.2.10, and EC 3.3.2.11.
